Ligand: Hrg
Organism: Mus musculus
Protein name: Histidine-rich glycoprotein

Receptors in cell-cell communication lists:
1. Fcgr1 (High affinity immunoglobulin gamma Fc receptor I): listed by Baccin 2020, ConnectomeDB2025, Skelly 2018; inferred from the human pair; secreted ligand; curators' verdict: not expressed; PMID 10421785
2. Erbb2 (Receptor tyrosine-protein kinase erbB-2): listed by CellTalkDB; PMID 14749494
3. Erbb3 (Receptor tyrosine-protein kinase erbB-3): listed by CellTalkDB; PMID 29179520
4. Sdc2 (Syndecan-2): listed by ConnectomeDB2025; inferred from the human pair; PMID 7524669